Relations of Homo sapiens CALN1 in Comparative Toxicogenomics Database, through Pathway Commons
Gene-to-gene relations here were derived automatically, often by joining two papers through a shared chemical. They need not mean that one gene acts on the other.

CALN1 has its expression controlled by NOG [PMID 27188386].
CALN1 is affected by (+)-catechin [PMID 24763279]; 2,3,7,8-tetrachlorodibenzodioxine [PMID 19684285]; 8-Br-cAMP [PMID 22079614]; Aflatoxin B2 alpha [PMID 30157460]; O-methyleugenol [PMID 32234424]; aflatoxin B1 [PMID 20106945, 30157460]; arsenite(3-) [PMID 23974009]; benzo[a]pyrene [PMID 20106945, 22316170, 27901495]; benzo[e]pyrene [PMID 30157460]; bis(2-ethylhexyl) phthalate [PMID 31163220]; bisphenol A [PMID 31601247]; bisphenol F [PMID 31601247]; carbamazepine [PMID 25979313]; cyclosporin A [PMID 27989131]; dorsomorphin [PMID 27188386]; doxorubicin [PMID 30031762]; entinostat [PMID 27188386]; ethyl methanesulfonate [PMID 23649840]; fonofos [PMID 22847954]; formaldehyde [PMID 23649840]; fulvestrant [PMID 31601247]; lead(0) [PMID 28903495]; methapyrilene [PMID 30157460]; methotrexate [PMID 24449571]; methyl methanesulfonate [PMID 23649840].
CALN1 is affected by p-chloromercuribenzoic acid [PMID 26272509, 27188386]; paracetamol [PMID 29067470]; parathion [PMID 22847954]; phenylmercury acetate [PMID 26272509, 27188386]; sodium arsenite [PMID 21457566, 28589171]; terbufos [PMID 22847954]; valproic acid [PMID 17963808, 25979313].